Dlp regulates synaptic plasticity at the Drosophila neuromuscular junction (NMJ)
Glypicans and Heparan Sulfate in Synaptic Development, Neural Plasticity, and Neurological Disorders. Keisuke Kamimura, et al. Front Neural Circuits. 2021;15:595596. PMC7928303, F2

Dlp regulates synaptic plasticity at the Drosophila neuromuscular junction (NMJ). (A) The body wall muscles of Drosophila larva are innervated by type I glutamatergic motor neurons, which form synaptic boutons at the NMJs. Most larval body wall muscles are also innervated by octopaminergic type II neurons. (B) When larvae are placed under food deprivation conditions, octopamine is released from the type II boutons, and type II arbors rapidly extend new branches called synaptopods through the activation of Octβ2R octopamine autoreceptors. The acute acceleration of octopamine signaling by the growth of type II boutons leads to the rapid growth of type I boutons, which also express Octβ2R, and the increase of larval locomotor speed. (C) The expression of Dlp, which is a homolog of mammalian GPC4 and GPC6, is downregulated by octopamine signaling. Dlp suppresses the non-canonical BMP pathway that is composed of BMP receptor Wit and GluRIIA-containing iGluRs. Starvation-induced octopamine signaling downregulates Dlp expression, which leads to the activation of the non-canonical BMP signaling.

Candidate Drosophila melanogaster genes, from OCR of the figure and alias matching: wit, dlp, GluRIIA
